A lipid-related gene of Homo sapiens (LIPID MAPS Proteome Database).

EC Number: 6.2.1.-
Function: Involved in translocation of long-chain fatty acids (LFCA) across the plasma membrane. The LFCA import appears to be hormone-regulated in a tissue-specific manner. In adipocytes, but not myocytes, insulin induces a rapid translocation of FATP1 from intracellular compartments to the plasma membrane, paralleled by increased LFCA uptake. May act directly as a bona fide transporter, or alternatively, in a cytoplasmic or membrane- associated multimeric protein complex to trap and draw fatty acids towards accumulation. Plays a pivotal role in regulating available LFCA substrates from exogenous sources in tissues undergoing high levels of beta-oxidation or triglyceride synthesis. May be involved in regulation of cholesterol metabolism. Has acyl-CoA ligase activity for long-chain and very-long-chain fatty acids (By similarity).
Similarity: Belongs to the ATP-dependent AMP-binding enzyme family.
Subcellular Location: Cell membrane ; Single-pass membrane protein . Endomembrane system ; Single-pass membrane protein . Cytoplasm . Note=Plasma membrane and intracellular membranes, at least in adipocytes. Predominantly cytoplasmic in myocytes (By similarity).
Subunit: Self-associates. May function as a homodimer (By similarity).
Tissue Specificity: Highest levels of expression are detected in muscle and adipose tissue small, intermediate levels in small intestine, and barely detectable in liver.
KEGG pathways: PPAR signaling pathway
Reactome pathways: PPARA activates gene expression; Regulation of lipid metabolism by Peroxisome proliferator-activated receptor alpha (PPARalpha); Transport of fatty acids
GO function: fatty acid transporter activity (IEA); nucleotide binding (IEA); very long-chain fatty acid-CoA ligase activity (IEA)
GO process: adiponectin-activated signaling pathway (IEA); cardiolipin biosynthetic process (IMP); cellular lipid metabolic process (TAS); fatty acid metabolic process (IEA); long-chain fatty acid transport (TAS); medium-chain fatty acid transport (IEA); negative regulation of phospholipid biosynthetic process (IMP); phosphatidic acid biosynthetic process (IMP); phosphatidylcholine biosynthetic process (IMP); phosphatidylethanolamine biosynthetic process (IMP); phosphatidylglycerol biosynthetic process (IMP); phosphatidylinositol biosynthetic process (IMP); phosphatidylserine biosynthetic process (IMP); positive regulation of heat generation (IEA); positive regulation of protein serine/threonine kinase activity (IEA); response to cold (IEA); response to insulin (IEA); small molecule metabolic process (TAS); transmembrane transport (TAS)
GO component: endoplasmic reticulum (IEA); integral component of membrane (IEA); membrane (IDA); plasma membrane (TAS)
Domains: AMP-binding enzyme C-terminal domain; AMP-binding, conserved site; AMP-dependent synthetase/ligase

Name of this entry: SLC27A1, solute carrier family 27 (fatty acid transporter), member 1 (Homo sapiens).